Triclosan
Rattus norvegicus, Comparative Toxicogenomics Database, MeSH D014260

Triclosan results in increased expression of mRNA:
- Adcy3, Adcy5, Adcy6, Adcy8, Bmp6, Cyp19a1, Cyp1a1, Cyp1b1, Hsd17b1, Hsd17b7, Hsd3b5, Igf1, Ins2, Insr, Prkaca, Prkacb, Rsad2, Star (PMID 30447264)
- Cyp2b1, Cyp2b2, Cyp3a23-3a1, SULT1C1, Ugt1a1 (PMID 19910387)
- Nr1i3, Cyp3a2, Sult1c3 (PMID 34460931)
- Cyp3a2, Cyp3a9, Cyp4a2 (PMID 22659317)
- C3, S100g (PMID 22062131)
- Bax (PMID 31381933)
- Esr1 (PMID 29323457)

Triclosan results in decreased expression of mRNA:
- Ar, Cyp11a1, Cyp17a1, Hsd17b3, Hsd3b2, Star (PMID 19118620)
- Adcy7, Colec10, Cyp2j4, Fshr (PMID 30447264)
- Hmgcr, Slc30a4, Sqle (PMID 25554385)
- Mafa (PMID 35563431)

Triclosan results in decreased activity of protein:
- Hsd17b3, Hsd3b2 (PMID 19118620)
- Slc5a5, Tpo (PMID 26827900)
- Fasn (PMID 15358634)
- HSD3B4 (PMID 36470526)

Triclosan results in decreased expression of protein:
- Ar, Fshb, Lhb, Star (PMID 19118620)

Triclosan results in increased expression of protein:
- Bax (PMID 31381933)
- Esr1 (PMID 29323457)
- S100g (PMID 22062131)

Triclosan results in increased phosphorylation of protein:
- Irs1, Mtor, Rps6kb1 (PMID 38052405)

Triclosan results in increased activity of protein:
- Ahr (PMID 18795164)
- Cat (PMID 29350491)

Triclosan results in decreased phosphorylation of protein:
- Akt1, Mtor (PMID 31381933)

Triclosan results in increased expression of:
- Cyp2b1, Sult1c3 (PMID 22659317)

Triclosan results in decreased secretion of protein:
- Fshb, Lhb (PMID 29350491)

Triclosan results in increased secretion of protein:
- Fshb, Lhb (PMID 29323457)

Interactions in context:
- Triclosan inhibits the reaction [Tetrachlorodibenzodioxin results in increased activity of AHR protein] (PMID 18795164)
- Triclosan inhibits the reaction [Testosterone binds to AR protein] (PMID 17992702)
- Fulvestrant inhibits the reaction [Triclosan results in increased expression of C3 mRNA] (PMID 22062131)
- Mifepristone inhibits the reaction [Triclosan results in increased expression of C3 mRNA] (PMID 22062131)
- butylparaben inhibits the reaction [Triclosan results in increased activity of CAT protein] (PMID 29350491)
- [Triclosan co-treated with FSHB protein] results in increased expression of CYP19A1 protein (PMID 30447264)
- [Ethinyl Estradiol co-treated with Triclosan] results in decreased expression of ESR1 mRNA (PMID 23261820)
- Fulvestrant inhibits the reaction [[Ethinyl Estradiol co-treated with Triclosan] results in decreased expression of ESR1 mRNA] (PMID 23261820)
- Sodium Fluoride inhibits the reaction [Triclosan results in increased expression of ESR1 mRNA] (PMID 29323457)
- Sodium Fluoride inhibits the reaction [Triclosan results in increased expression of ESR1 protein] (PMID 29323457)
- [Ethinyl Estradiol co-treated with Triclosan] results in decreased expression of ESR2 mRNA (PMID 23261820)
- Fulvestrant inhibits the reaction [[Ethinyl Estradiol co-treated with Triclosan] results in decreased expression of ESR2 mRNA] (PMID 23261820)
- Sodium Fluoride inhibits the reaction [Triclosan results in increased secretion of FSHB protein] (PMID 29323457)
- [Triclosan co-treated with FSHB protein] results in increased expression of STAR protein (PMID 30447264)
- [Triclosan co-treated with FSHB protein] results in increased secretion of Estradiol (PMID 30447264)
- [Triclosan co-treated with FSHB protein] results in increased secretion of Progesterone (PMID 30447264)
- Fulvestrant inhibits the reaction [[Triclosan co-treated with Ethinyl Estradiol] results in increased expression of IGF1R mRNA] (PMID 23261820)
- [Triclosan co-treated with Ethinyl Estradiol] results in increased expression of IGF1R mRNA (PMID 23261820)
- butylparaben promotes the reaction [Triclosan results in decreased secretion of LHB protein] (PMID 29350491)
- Sodium Fluoride inhibits the reaction [Triclosan results in increased secretion of LHB protein] (PMID 29323457)
- Triclosan promotes the reaction [butylparaben results in decreased secretion of LHB protein] (PMID 29350491)
- Triclosan binds to and results in decreased activity of NR1I3 protein (PMID 23899473)
- Fulvestrant inhibits the reaction [Triclosan results in increased expression of S100G mRNA] (PMID 22062131)
- Fulvestrant inhibits the reaction [Triclosan results in increased expression of S100G protein] (PMID 22062131)
- Mifepristone inhibits the reaction [Triclosan results in increased expression of S100G mRNA] (PMID 22062131)
- Mifepristone inhibits the reaction [Triclosan results in increased expression of S100G protein] (PMID 22062131)
- Sodium Fluoride inhibits the reaction [Triclosan results in increased expression of S100G mRNA] (PMID 29323457)

Effects on cell and tissue processes:
- Triclosan affects branched-chain amino acid metabolic process, in Cecum (PMID 38052405)
- [Triclosan affects branched-chain amino acid metabolic process] which results in increased abundance of Amino Acids, Branched-Chain, in Cecum (PMID 38052405)
- Triclosan results in increased cell death, in PC12 Cells (PMID 31381933)
- Triclosan results in decreased cellular metabolic process, in PC12 Cells (PMID 31381933)
- Triclosan inhibits the reaction [2,4-Dinitrophenol results in increased cellular respiration], in Liver, Mitochondria (PMID 28478158)
- Triclosan inhibits the reaction [Carbonyl Cyanide p-Trifluoromethoxyphenylhydrazone results in increased cellular respiration], in Liver, Mitochondria (PMID 28478158)
- Triclosan affects cytochrome-c oxidase activity, in Liver, Mitochondria (PMID 28478158)
- Triclosan affects eating behavior (PMID 30321646)
- Triclosan affects female mating behavior (PMID 30321646)
- butylparaben inhibits the reaction [Triclosan results in increased lipid oxidation], in Testis (PMID 29350491)
- butylparaben inhibits the reaction [[Triclosan results in increased lipid oxidation] which results in increased abundance of Malondialdehyde], in Testis (PMID 29350491)
- Triclosan promotes the reaction [butylparaben results in increased lipid oxidation], in Testis (PMID 29350491)
- Triclosan promotes the reaction [[butylparaben results in increased lipid oxidation] which results in increased abundance of Malondialdehyde], in Testis (PMID 29350491)
- Triclosan results in increased lipid oxidation, in Testis (PMID 29350491)
- [Triclosan results in increased lipid oxidation] which results in increased abundance of Malondialdehyde, in Testis (PMID 29350491)
- Triclosan affects metabolic process, in Cecum (PMID 38052405)
- [Triclosan affects metabolic process] which results in decreased abundance of 2-deoxyglucose-6-phosphate, in Cecum (PMID 38052405)
- [Triclosan affects metabolic process] which results in decreased abundance of isobutyric acid, in Cecum (PMID 38052405)
- [Triclosan affects metabolic process] which results in increased abundance of Acetylcarnitine, in Cecum (PMID 38052405)
- [Triclosan affects metabolic process] which results in increased abundance of acetylleucine, in Cecum (PMID 38052405)
- [Triclosan affects metabolic process] which results in increased abundance of fucopyranosyl phosphate, in Cecum (PMID 38052405)
- [Triclosan affects metabolic process] which results in increased abundance of Isoleucine, in Cecum (PMID 38052405)
- [Triclosan affects metabolic process] which results in increased abundance of N-acetylaspartate, in Cecum (PMID 38052405)
- [Triclosan affects metabolic process] which results in increased abundance of Pyruvic Acid, in Cecum (PMID 38052405)
- [Triclosan affects metabolic process] which results in increased abundance of Valine, in Cecum (PMID 38052405)
- Triclosan promotes the reaction [butylparaben results in increased negative regulation of flagellated sperm motility], in Testis (PMID 29350491)
- Triclosan results in increased negative regulation of flagellated sperm motility, in Spermatozoa (PMID 29350491)
- Triclosan results in increased negative regulation of iodide transport, in Thyroid Gland, Cell Line (PMID 39069214)
- Triclosan inhibits the reaction [butylparaben results in increased negative regulation of superoxide dismutase activity], in Testis (PMID 29350491)
- Triclosan results in increased negative regulation of testosterone secretion, in Serum (PMID 29350491)
- Sodium Fluoride inhibits the reaction [Triclosan results in increased negative regulation of thyroid hormone generation], in Serum (PMID 29323457)
- Sodium Fluoride inhibits the reaction [[Triclosan results in increased negative regulation of thyroid hormone generation] which results in decreased secretion of Thyroxine], in Serum (PMID 29323457)
- Testosterone Propionate promotes the reaction [Triclosan results in increased negative regulation of thyroid hormone generation], in Serum (PMID 29501854)
- Testosterone Propionate promotes the reaction [[Triclosan results in increased negative regulation of thyroid hormone generation] which results in decreased secretion of Thyroxine], in Serum (PMID 29501854)
- Triclosan results in increased negative regulation of thyroid hormone generation, in Serum (PMID 29323457, 29501854)
- [Triclosan results in increased negative regulation of thyroid hormone generation] which results in decreased secretion of Thyroxine, in Serum (PMID 29323457, 29501854)
- [Triclosan results in increased negative regulation of thyroid hormone generation] which results in decreased secretion of Triiodothyronine, in Serum (PMID 29323457)
- butylparaben inhibits the reaction [Triclosan results in increased positive regulation of estradiol secretion], in Testis (PMID 29350491)
- Triclosan inhibits the reaction [butylparaben results in increased positive regulation of estradiol secretion], in Testis (PMID 29350491)
- Triclosan results in increased positive regulation of estradiol secretion, in Serum (PMID 29323457, 29350491)
- Triclosan results in decreased positive regulation of iodide transmembrane transport, in Thyroid Gland, Epithelial Cells, Cell Line (PMID 26827900)
- [Triclosan results in decreased positive regulation of iodide transmembrane transport] which results in decreased uptake of Sodium Iodide, in Thyroid Gland, Epithelial Cells, Cell Line (PMID 26827900)
- Triclosan inhibits the reaction [dinitrophenyl-bovine serum albumin results in increased positive regulation of mast cell degranulation], in Mast Cells (PMID 31429102)
- Triclosan inhibits the reaction [dinitrophenyl-bovine serum albumin results in increased positive regulation of phospholipase D activity], in Mast Cells (PMID 31429102)
- Triclosan promotes the reaction [dinitrophenyl-bovine serum albumin results in increased positive regulation of protein kinase C activity], in Mast Cells (PMID 31429102)
- butylparaben inhibits the reaction [Triclosan results in increased positive regulation of superoxide dismutase activity], in Testis (PMID 29350491)
- Triclosan results in increased positive regulation of superoxide dismutase activity, in Testis (PMID 29350491)
- Acetylcysteine inhibits the reaction [Triclosan results in increased reactive oxygen species biosynthetic process], in PC12 Cells, Intracellular Space (PMID 31381933)
- Triclosan results in increased reactive oxygen species biosynthetic process, in PC12 Cells, Intracellular Space (PMID 31381933)
- Triclosan affects regulation of mitochondrial membrane potential, in Liver, Mitochondria (PMID 28478158)
- Sodium Fluoride inhibits the reaction [Triclosan affects regulation of ovarian follicle development], in Serum (PMID 29323457)
- Triclosan affects regulation of ovarian follicle development, in Serum (PMID 29323457)
- Triclosan affects regulation of thyroid hormone generation, in Thyroid Gland, Cell Line (PMID 39069214)
- [Sodium Fluoride results in decreased response to xenobiotic stimulus] which results in decreased susceptibility to Triclosan, in Genitalia, Female (PMID 29323457)
- [Sodium Fluoride results in decreased response to xenobiotic stimulus] which results in decreased susceptibility to Triclosan, in Thyroid Gland (PMID 29323457)
- Triclosan results in decreased spermatogenesis, in Testis (PMID 29350491)
- Triclosan results in decreased succinate dehydrogenase (ubiquinone) activity, in Liver, Mitochondria (PMID 28478158)
- myxothiazol promotes the reaction [Triclosan results in increased superoxide anion generation], in Liver, Mitochondria (PMID 28478158)
- Triclosan promotes the reaction [myxothiazol results in increased superoxide anion generation], in Liver, Mitochondria (PMID 28478158)
- Triclosan results in increased superoxide anion generation, in Liver, Mitochondria (PMID 28478158)
- [Triclosan affects thyroid hormone generation] which results in decreased abundance of Thyroxine, in Serum (PMID 34460931)
- Triclosan affects ubiquinol-cytochrome-c reductase activity, in Liver, Mitochondria (PMID 28478158)
